Participants:
- decanedioyl-CoA [decanedioyl-CoA(5−)]: CHEBI:76316; formula C31H47N7O19P3S, charge -5; SMILES CC(C)(COP(=O)([O-])OP(=O)([O-])OC[C@H]1O[C@@H](n2cnc3c(N)ncnc32)[C@H](O)[C@@H]1OP(=O)([O-])[O-])[C@@H](O)C(=O)NCCC(=O)NCCSC(=O)CCCCCCCCC(=O)[O-]
- O2 [dioxygen]: CHEBI:15379; formula O2, charge 0; SMILES O=O
- (2E)-decenedioyl-CoA [trans-2-decenedioyl-CoA(5−)]: CHEBI:76347; formula C31H45N7O19P3S, charge -5; SMILES CC(C)(COP(=O)([O-])OP(=O)([O-])OC[C@H]1O[C@@H](n2cnc3c(N)ncnc32)[C@H](O)[C@@H]1OP(=O)([O-])[O-])[C@@H](O)C(=O)NCCC(=O)NCCSC(=O)/C=C/CCCCCCC(=O)[O-]
- H2O2 [hydrogen peroxide]: CHEBI:16240; formula H2O2, charge 0; SMILES OO
Reaction SMILES (left to right): CC(C)(COP(=O)([O-])OP(=O)([O-])OC[C@H]1O[C@@H](N2C=NC3=C2N=CN=C3N)[C@H](O)[C@@H]1OP(=O)([O-])[O-])[C@@H](O)C(=O)NCCC(=O)NCCSC(=O)CCCCCCCCC(=O)[O-].O=O>>CC(C)(COP(=O)([O-])OP(=O)([O-])OC[C@H]1O[C@@H](N2C=NC3=C2N=CN=C3N)[C@H](O)[C@@H]1OP(=O)([O-])[O-])[C@@H](O)C(=O)NCCC(=O)NCCSC(=O)/C=C/CCCCCCC(=O)[O-].[H]OO[H]
Status: approved, chemically balanced.

Literature: PMID:24075987, PMID:2705528

These participants make up RHEA:39087: decanedioyl-CoA + O2 = (2E)-decenedioyl-CoA + H2O2
Gene Ontology function: GO:0003997 acyl-CoA oxidase activity
Specific form of: a 2,3-saturated acyl-CoA + O2 = a (2E)-enoyl-CoA + H2O2 (RHEA:38959)
